AMP biosynthesis via de novo pathway in Ajellomyces dermatitidis (strain ER-3 / ATCC MYA-2586) (Blastomyces dermatitidis)

Class: Purine metabolism

Sub-pathway: AMP from IMP
Step 1 of 2: Adenylosuccinate synthetase, gene BDCG_00972, UniProt C5GA45, EC 6.3.4.4
  IMP + L-aspartate + GTP = N(6)-(1,2-dicarboxyethyl)-AMP + GDP + phosphate + 2 H(+) [RHEA:15753]
  Cofactors: Mg(2+)
  Location: Cytoplasm
  Function: Plays an important role in the de novo pathway and in the salvage pathway of purine nucleotide biosynthesis. Catalyzes the first committed step in the biosynthesis of AMP from IMP (By similarity).
  Evidence for the pathway: by sequence model
